Sirtuins as Interesting Players in the Course of HIV Infection and Comorbidities
Sirtuins as Interesting Players in the Course of HIV Infection and Comorbidities. Karolina Jurkowska, et al. Cells. 2021 Oct;10(10):2739. PMC8534645, F2

Scheme of connection between sirtuins, HIV and hepatic metabolism. SIRT3 deacetylates GSK-3β, increasing its activity, which in turn weakens TGF-β signaling. SIRT6, through down-regulation of TGF-β signaling reduces the expression of profibrogenic genes. SIRT1 up-regulates fatty acid oxidation in hepatocytes via the FOXO1/PPARα signaling pathway. Viral protein Vpr acts opposite to SIRT1 to increase expression of genes responsible for the synthesis of fatty acids by increasing SREBP1c activity. SREBP-1c, sterol regulatory element binding protein-1c; FOXO1, forkhead box protein O1; PPARα, peroxisome proliferator-activated receptor α; TGFβ, transforming growth factor β; GSK-3β, glycogen synthase kinase 3 beta.

Text mining of the figure suggests these Homo sapiens genes: SIRT6, SIRT1, SIRT3, FOXO1, PPARA, FASN
Text mining of the figure suggests these Mus musculus genes: Sirt6, Sirt1, Sirt3, Foxo1, Ppara, Fasn, Acc
